Dmrt1i (MGI:MGI:4887388)
GO-CAM causal activity model. Organism: Mus musculus.

Annotated activities:
- Dmrt1i has no recorded molecular function [GO_REF:0000015]
- Dmrt1i acts causally upstream of or within negative regulation of gene expression [PMID 20816665]
Other statements:
- Dmrt1i has no recorded location [GO_REF:0000015]